# Ferric sulfate (USP)
KEGG drug D08922

## Properties
- Formula: 3SO4. 2Fe
- Exact mass: 399.7251
- Mol weight: 399.89

## Efficacy
- Hemostatic (topical)

## Cross-references
- CAS: 10028-22-5
- PubChem: 96025605
- LigandBox: D08922
- NIKKAJI: J230.942D
